Pathway figure: Process of constructing the engineered bacteria and the working principle of nitrogen removal
Paper: Construction of Recombinant Escherichia coli Expressing Ammonia Assimilation Genes and Evaluation of Its Effect on Removing Ammonium Nitrogen (NH4+-N). Pan Pan, et al. Microorganisms. 2025 Dec;13(12). PMC12735046, F1

Caption: The process of constructing the engineered bacteria and the working principle of nitrogen removal. By constructing plasmids to introduce gdhA, glnA and guaA into Escherichia coli BL21, an engineering strain was constructed. The GDH pathway and GS/GOGAT pathway were used to efficiently remove nitrogen under different ammonia concentrations, and the indirect denitrification effect was achieved through the GMP synthetase encoded by guaA that consumes glutamine
